# Transferred to 1.5.5.2
EC 1.5.99.8
Class: Oxidoreductases > Acting on the CH-NH group of donors > With unknown physiological acceptors

[Comment]
Transferred entry: proline dehydrogenase. Now EC 1.5.5.2, proline dehydrogenase.

[History]
EC 1.5.99.8 created 1980, deleted 2013
